MNXR207135: reaction in the MetaNetX namespace

Reaction: CO2 + acyl carrier protein + 3-Oxohexadecanoyl-ACP = Malonyl-[acyl-carrier protein] + Myristoyl-ACP (n-C14:0ACP)
Not balanced or not checked.
Compounds:
- CO2 (MNXM13; chebi:16526), CO2, charge 0, SMILES O=C=O
- acyl carrier protein (MNXM1563620; vmhM:ACP), H4S*, charge 0, SMILES [H]S[*]([H])([H])[H]
- 3-Oxohexadecanoyl-ACP (MNXM1563653; vmhM:HC01605), C16H29O2S*, charge 0, SMILES [*]SC(=O)CC(=O)CCCCCCCCCCCCC
- Malonyl-[acyl-carrier protein] (MNXM1564024; vmhM:malACP), C3H3O3S*, charge 0, SMILES [*]SC(=O)CC(=O)O
- Myristoyl-ACP (n-C14:0ACP) (MNXM1564030; vmhM:myrsACP), C14H27OS*, charge 0, SMILES [*]SC(=O)CCCCCCCCCCCCC

The same reaction in each source database:
- VMH r0772: h + Myristoyl-ACP (n-C14:0ACP) + Malonyl-[acyl-carrier protein] => Carbon dioxide + acyl carrier protein + 3-Oxohexadecanoyl-ACP
